Organism: Hyperthermus butylicus (strain DSM 5456 / JCM 9403 / PLM1-5)

Member: 7-carboxy-7-deazaguanine synthase, gene queE (Hbut_0179), UniProt A2BJ90, EC 4.3.99.3
  6-carboxy-5,6,7,8-tetrahydropterin + H(+) = 7-carboxy-7-carbaguanine + NH4(+) [RHEA:27974]
  Cofactors: [4Fe-4S] cluster, S-adenosyl-L-methionine, Mg(2+)
  Evidence for the pathway: by sequence model

Pathway: 7-cyano-7-deazaguanine biosynthesis (purine metabolism) in Hyperthermus butylicus (strain DSM 5456 / JCM 9403 / PLM1-5).
